CtsR regulon
Paenibacillus sp. JDR-2, RegPrecise 3

Biological process: Heat shock response
Effector: Heat shock
Regulator family: CtsR
Regulator locus tag: Pjdr2_5718
Regulog: CtsR - Bacillales
Regulator type: Transcription factor
Regulation mode: repressor
Size: 7 genes in 2 operons
Method: comparative genomics reconstruction; positions are relative to the first gene's start codon

Regulated operons:
Operon clpP
  Site: TTTGACT-(3)-TTTGACT at -85 (score 0.7)
  clpP (Pjdr2_0175): ATP-dependent Clp protease proteolytic subunit (EC 3.4.21.92)
Operon ctsR-mcsA-mcsB-clpC-radA-yacK
  Site: AGTCAAA-(3)-AGTCAAA at -80 (score 8.5)
  ctsR (Pjdr2_5718): Transcriptional repressor of class III stress genes, CtdR fsmily
  mcsA (Pjdr2_5717): Modulator of heat shock repressor CtsR, McsA
  mcsB (Pjdr2_5716): Tyrosine kinase McSB, modulator of heat shock repressor CtsR
  clpC (Pjdr2_5715): class III stress response-related ATPase, AAA+ superfamily
  radA (Pjdr2_5713): DNA repair protein RadA
  yacK (Pjdr2_5712): DNA integrity scanning protein DisA
